References for The Photo-Regulated Ion Carrier (PRIC) Family (TC 2.B.142)

Bickerton, L.E. and M.J. Langton. (2022). Controlling transmembrane ion transport photo-regulated carrier mobility. Chem Sci 13: 9531-9536.